Regulon: Zur regulon
Species: Pseudomonas putida KT2440
Database: RegPrecise 3
Biological process: Zinc homeostasis
Effector: Zinc ion, (Zn2+)
Regulator family: FUR
Regulator locus tag: PP0119
Regulog: Zur - Pseudomonadaceae
Regulator type: Transcription factor
Regulation mode: repressor
Size: 15 genes in 8 operons
Method: comparative genomics reconstruction; positions are relative to the first gene's start codon

Regulated operons:
- hisI2. Site: TAAGTGTTATAACATAACATCTA at -84 (score 5.1). Genes: hisI2 (PP3320): Phosphoribosyl-AMP cyclohydrolase (EC 3.5.4.19).
- PP3321-hemB2-yciC3-folE2. Site: TAGATGTTATGTTATAACACTTA at -3 (score 5.3). Genes: PP3321: hypothetical protein; hemB2 (PP3322): Porphobilinogen synthase (EC 4.2.1.24); yciC3 (PP3323): Putative metal chaperone, GTPase of COG0523 family; folE2 (PP3324): GTP cyclohydrolase I (EC 3.5.4.16) type 2.
- omr. Site: GTTATGTTATGTTGTAACACTAA at -53 (score 5.3). Genes: omr (PP1446): Zinc-regulated outer membrane receptor.
- PA5537. Site: ATAATGTTATAAGGTAACAATAC at -72 (score 5.8). Genes: PA5537 (PP5362): hypothetical protein.
- yciC-PF08856-yciC2. Site: GTATTGTTACCTTATAACATTAT at -65 (score 5.1). Genes: yciC (PP5361): Putative metal chaperone, GTPase of COG0523 family; PF08856 (PP5360): hypothetical protein; yciC2 (PP5359): Putative metal chaperone, GTPase of COG0523 family.
- zbp. Site: ATCTTGTTATAACATAACCCTAT at -48 (score 5.7). Genes: zbp (PP0508): Predicted zinc-binding protein.
- zur-znuC-znuB. Site: AACAGGTAACATAATAACGTCTC at -122 (score 4.2). Genes: zur (PP0119): Zinc uptake regulation protein ZUR; znuC (PP0118): Zinc ABC transporter, ATP-binding protein ZnuC; znuB (PP0117): Zinc ABC transporter, inner membrane permease protein ZnuB.
- znuA. Site: GAGACGTTATTATGTTACCTGTT at -45 (score 4.7). Genes: znuA (PP0120): Zinc ABC transporter, periplasmic-binding protein ZnuA.
